Automatic matches of the figure's words to Homo sapiens gene names (unchecked): TRIM54, PAEP, CAVIN4, WDTC1

Caption: Steps of the peptidoglycan biosynthetic pathway. PEP, phosphoenolpyruvate; PP, phosphate-phosphate.
Paper: UDP-N-Acetylmuramic Acid l-Alanine Ligase (MurC) Inhibition in a tolC Mutant Escherichia coli Strain Leads to Cell Death. Vaishali Humnabadkar, et al. Antimicrob Agents Chemother. 2014 Oct;58(10):6165-6171. PMC4187968, F1
Pathway figure: Steps of the peptidoglycan biosynthetic pathway
